Pathway figure: Resting glucose metabolism of juvenile pyramidal cells
Paper: Supragranular Pyramidal Cells Exhibit Early Metabolic Alterations in the 3xTg-AD Mouse Model of Alzheimer’s Disease. Juliette Piquet, et al. Front Cell Neurosci. 2018;12:216. PMC6060432, F7
Candidate Homo sapiens genes, from OCR of the figure and alias matching: HK1, SLC2A1, GFPT1

Caption: Resting glucose metabolism of juvenile pyramidal cells and its alterations in 3xTg-AD mice. Glucose uptake is facilitated via glucose transporters (GluT). Once in the cytoplasm glucose phosphorylation by Hexokinase1 (HK1) yields to glucose 6-phosphate (G6P), the common substrate of different metabolic pathways. Glucose-6-phosphate dehydrogenase (G6PDH) is the rate limiting enzyme of the pentose phosphate pathway leading to ribose-5-phosphate (R5P). Pentose phosphate pathway is blocked by the G6PDH inhibitor, 6-aminonicotinamide (6-AN). G6P can also be isomerized into fructose-6-phosphate (F6P), a common intermediate of the glycolysis and the hexosamine biosynthetic pathway. Glycolysis is blocked by Iodoacetic acid (IAA) inhibiting glyceraldehyde-3-phosphate dehydrogenase (G3PDH). Glutamine:fructose-6-phosphate amidotransferase (GFAT), the rate limiting enzyme of the hexosamine biosynthetic pathway, converts fructose-6-phosphate and glutamine into glucosamine-6-phosphate (GlcN6P) and glutamate (glutamine and glutamate are omitted for the sake of simplicity). G6P is also the precursor of glycogen whose synthesis is normally absent in neurons (gray arrow). Dashed arrows indicate multisteps reactions. Functional changes in 3xTg-AD neurons are depicted by red arrows. Thicker and thinner arrows denote increased and decreased pathways, respectively.
